Regulon: pcr1 regulon
Species: Schizosaccharomyces pombe
Database: Gene Ontology annotations (PomBase)
Regulator gene: SPAC21E11.03c, DNA-binding transcription factor Pcr1

Activated targets (8):
- cgs2 (SPCC285.09c), dual-specifity cAMP/cGMP phosphodiesterase Cgs2: target of RNA polymerase II cis-regulatory region sequence-specific DNA binding, high-throughput direct assay, PMID 40015273; target of DNA-binding transcription activator activity, RNA polymerase II-specific, direct assay, during or as part of negative regulation of adenylate cyclase-activating glucose-activated G protein-coupled receptor signaling pathway, PMID 15448137
- ade6 (SPCC1322.13), phosphoribosylaminoimidazole carboxylase Ade6: target of DNA-binding transcription activator activity, RNA polymerase II-specific, experiment, PMID 15292231
- agl1 (SPAPB24D3.10c), maltose alpha-glucosidase Agl1: target of DNA-binding transcription activator activity, RNA polymerase II-specific, mutant phenotype, during or as part of cellular response to glucose starvation, PMID 24224056
- fbp1 (SPBC1198.14c), fructose-1,6-bisphosphatase Fbp1: target of DNA-binding transcription activator activity, RNA polymerase II-specific, mutant phenotype, during or as part of cellular response to glucose starvation, PMID 24224056
- gpx1 (SPBC32F12.03c), H2O2 scavenger glutathione peroxidase Gpx1: target of DNA-binding transcription activator activity, RNA polymerase II-specific, mutant phenotype, during or as part of cellular response to glucose starvation, PMID 24224056
- hsp9 (SPAP8A3.04c), lipid-binding protein Hsp9: target of DNA-binding transcription activator activity, RNA polymerase II-specific, mutant phenotype, during or as part of cellular response to oxidative stress, PMID 28652406
- gpd1 (SPBC215.05), glycerol-3-phosphate dehydrogenase Gpd1: target of DNA-binding transcription activator activity, RNA polymerase II-specific, mutant phenotype, during or as part of cellular response to oxidative stress, PMID 28652406
- ctt1 (SPCC757.07c), catalase A: target of DNA-binding transcription activator activity, RNA polymerase II-specific, mutant phenotype, during or as part of cellular response to oxidative stress, PMID 28652406

Targets with no stated sign (148):
- SPOM_SPAC1039.02 (SPAC1039.02), phosphoprotein phosphatase: target of RNA polymerase II cis-regulatory region sequence-specific DNA binding, high-throughput direct assay, PMID 40015273
- pma1 (SPAC1071.10c), P3-type proton ATPase Pma1: target of RNA polymerase II cis-regulatory region sequence-specific DNA binding, high-throughput direct assay, PMID 40015273
- SPOM_SPAC1142.09 (SPAC1142.09), uncharacterized protein: target of RNA polymerase II cis-regulatory region sequence-specific DNA binding, high-throughput direct assay, PMID 40015273
- ssa1 (SPAC13G7.02c), heat shock protein Ssa1: target of RNA polymerase II cis-regulatory region sequence-specific DNA binding, high-throughput direct assay, PMID 40015273
- upf3 (SPAC13G7.03), protein upf3: target of RNA polymerase II cis-regulatory region sequence-specific DNA binding, high-throughput direct assay, PMID 40015273
- ntr1 (SPAC1486.03c), RNA-binding splicing factor: target of RNA polymerase II cis-regulatory region sequence-specific DNA binding, high-throughput direct assay, PMID 40015273
- mug143 (SPAC167.06c), protein mug143: target of RNA polymerase II cis-regulatory region sequence-specific DNA binding, high-throughput direct assay, PMID 40015273
- SPOM_SPAC16A10.01 (SPAC16A10.01), uncharacterized protein: target of RNA polymerase II cis-regulatory region sequence-specific DNA binding, high-throughput direct assay, PMID 40015273
- SPOM_SPAC17A2.11 (SPAC17A2.11), uncharacterized protein: target of RNA polymerase II cis-regulatory region sequence-specific DNA binding, high-throughput direct assay, PMID 40015273
- rrp1 (SPAC17A2.12), ATP-dependent DNA helicase: target of RNA polymerase II cis-regulatory region sequence-specific DNA binding, high-throughput direct assay, PMID 40015273
- slt1 (SPAC17G6.13), protein slt1: target of RNA polymerase II cis-regulatory region sequence-specific DNA binding, high-throughput direct assay, PMID 40015273
- pyp2 (SPAC19D5.01), protein tyrosine phosphatase Pyp2: target of RNA polymerase II cis-regulatory region sequence-specific DNA binding, high-throughput direct assay, PMID 40015273
- plb1 (SPAC1A6.04c), lysophospholipase 1: target of RNA polymerase II cis-regulatory region sequence-specific DNA binding, high-throughput direct assay, PMID 40015273
- SPOM_SPAC1F12.10C (SPAC1F12.10c), NADPH-hemoprotein reductase: target of RNA polymerase II cis-regulatory region sequence-specific DNA binding, high-throughput direct assay, PMID 40015273
- pcr1 (SPAC21E11.03c), DNA-binding transcription factor Pcr1: target of RNA polymerase II cis-regulatory region sequence-specific DNA binding, high-throughput direct assay, PMID 40015273
- SPOM_SPAC22F8.05 (SPAC22F8.05), alpha,alpha-trehalose-phosphate synthase: target of RNA polymerase II cis-regulatory region sequence-specific DNA binding, high-throughput direct assay, PMID 40015273
- gdi1 (SPAC22H10.12c), GDP dissociation inhibitor Gdi1: target of RNA polymerase II cis-regulatory region sequence-specific DNA binding, high-throughput direct assay, PMID 40015273
- sld3 (SPAC24H6.06), DNA replication pre-initiation complex subunit Sld3: target of RNA polymerase II cis-regulatory region sequence-specific DNA binding, high-throughput direct assay, PMID 40015273
- SPOM_SPAC25B8.12C (SPAC25B8.12c), nucleotide-sugar phosphatase: target of RNA polymerase II cis-regulatory region sequence-specific DNA binding, high-throughput direct assay, PMID 40015273
- etr1 (SPAC26F1.04c), enoyl-acyl-carrier-protein reductase etr1: target of RNA polymerase II cis-regulatory region sequence-specific DNA binding, high-throughput direct assay, PMID 40015273
- SPOM_SPAC26F1.11 (SPAC26F1.11), uncharacterized protein: target of RNA polymerase II cis-regulatory region sequence-specific DNA binding, high-throughput direct assay, PMID 40015273
- SPOM_SPAC27D7.11C (SPAC27D7.11c), But2 family protein: target of RNA polymerase II cis-regulatory region sequence-specific DNA binding, high-throughput direct assay, PMID 40015273
- SPOM_SPAC27E2.11C (SPAC27E2.11c), Schizosaccharomyces specific protein: target of RNA polymerase II cis-regulatory region sequence-specific DNA binding, high-throughput direct assay, PMID 40015273
- mug108 (SPAC29A4.12c), protein mug108: target of RNA polymerase II cis-regulatory region sequence-specific DNA binding, high-throughput direct assay, PMID 40015273
- SPOM_SPAC29A4.22 (SPAC29A4.22), uncharacterized protein: target of RNA polymerase II cis-regulatory region sequence-specific DNA binding, high-throughput direct assay, PMID 40015273
- SPOM_SPAC2F3.07C (SPAC2F3.07c), uncharacterized protein: target of RNA polymerase II cis-regulatory region sequence-specific DNA binding, high-throughput direct assay, PMID 40015273
- sut1 (SPAC2F3.08), plasma membrane sucrose/maltose:proton symporter Sut1: target of RNA polymerase II cis-regulatory region sequence-specific DNA binding, high-throughput direct assay, PMID 40015273
- eta2 (SPAC31G5.10), RNA polymerase I termination factor, Myb family Eta2: target of RNA polymerase II cis-regulatory region sequence-specific DNA binding, high-throughput direct assay, PMID 40015273
- dbl4 (SPAC328.02), ubiquitin-protein ligase: target of RNA polymerase II cis-regulatory region sequence-specific DNA binding, high-throughput direct assay, PMID 40015273
- tps1 (SPAC328.03), alpha,alpha-trehalose-phosphate synthase (UDP-forming): target of RNA polymerase II cis-regulatory region sequence-specific DNA binding, high-throughput direct assay, PMID 40015273
- kms1 (SPAC3A11.05c), protein Kms1: target of RNA polymerase II cis-regulatory region sequence-specific DNA binding, high-throughput direct assay, PMID 40015273
- mvp1 (SPAC3A11.06), sorting nexin Mvp1: target of RNA polymerase II cis-regulatory region sequence-specific DNA binding, high-throughput direct assay, PMID 40015273
- hxk2 (SPAC4F8.07c), hexokinase 2: target of RNA polymerase II cis-regulatory region sequence-specific DNA binding, high-throughput direct assay, PMID 40015273
- mug114 (SPAC4F8.08), protein mug114: target of RNA polymerase II cis-regulatory region sequence-specific DNA binding, high-throughput direct assay, PMID 40015273
- puf5 (SPAC4G8.03c), pumilio family RNA-binding protein Puf5: target of RNA polymerase II cis-regulatory region sequence-specific DNA binding, high-throughput direct assay, PMID 40015273
- SPOM_SPAC4H3.01 (SPAC4H3.01), DNAJ domain-containing protein type Caj1/Djp1: target of RNA polymerase II cis-regulatory region sequence-specific DNA binding, high-throughput direct assay, PMID 40015273
- mug115 (SPAC56F8.14c), protein mug115: target of RNA polymerase II cis-regulatory region sequence-specific DNA binding, high-throughput direct assay, PMID 40015273
- SPOM_SPAC56F8.15 (SPAC56F8.15), uncharacterized protein: target of RNA polymerase II cis-regulatory region sequence-specific DNA binding, high-throughput direct assay, PMID 40015273
- acp2 (SPAC631.01c), F-actin-capping protein beta subunit acp2: target of RNA polymerase II cis-regulatory region sequence-specific DNA binding, high-throughput direct assay, PMID 40015273
- bdf2 (SPAC631.02), bromodomain-containing protein: target of RNA polymerase II cis-regulatory region sequence-specific DNA binding, high-throughput direct assay, PMID 40015273
- rrg9 (SPAC6B12.06c), protein Rrg9: target of RNA polymerase II cis-regulatory region sequence-specific DNA binding, high-throughput direct assay, PMID 40015273
- pqr1 (SPAC6B12.07c), ubiquitin-protein ligase E3: target of RNA polymerase II cis-regulatory region sequence-specific DNA binding, high-throughput direct assay, PMID 40015273
- cgs1 (SPAC8C9.03), cAMP-dependent protein kinase regulatory subunit Cgs1: target of RNA polymerase II cis-regulatory region sequence-specific DNA binding, high-throughput direct assay, PMID 40015273
- inv2 (SPAC8E11.01c), beta-fructofuranosidase: target of RNA polymerase II cis-regulatory region sequence-specific DNA binding, high-throughput direct assay, PMID 40015273
- rad24 (SPAC8E11.02c), 14-3-3 protein Rad24: target of RNA polymerase II cis-regulatory region sequence-specific DNA binding, high-throughput direct assay, PMID 40015273
- SPOM_SPAC9E9.04 (SPAC9E9.04), bcap family protein: target of RNA polymerase II cis-regulatory region sequence-specific DNA binding, high-throughput direct assay, PMID 40015273
- sor1 (SPAC9E9.05), sororin: target of RNA polymerase II cis-regulatory region sequence-specific DNA binding, high-throughput direct assay, PMID 40015273
- atd1 (SPAC9E9.09c), aldehyde dehydrogenase: target of RNA polymerase II cis-regulatory region sequence-specific DNA binding, high-throughput direct assay, PMID 40015273
- SPOM_SPACUNK4.15 (SPACUNK4.15), 2',3'-cyclic-nucleotide 3'-phosphodiesterase: target of RNA polymerase II cis-regulatory region sequence-specific DNA binding, high-throughput direct assay, PMID 40015273
- mug153 (SPACUNK4.19), protein mug153: target of RNA polymerase II cis-regulatory region sequence-specific DNA binding, high-throughput direct assay, PMID 40015273
- pfl2 (SPAPB15E9.01c), protein Pfl2: target of RNA polymerase II cis-regulatory region sequence-specific DNA binding, high-throughput direct assay, PMID 40015273
- SPOM_SPAPB1A11.03 (SPAPB1A11.03), L-lactate dehydrogenase (cytochrome): target of RNA polymerase II cis-regulatory region sequence-specific DNA binding, high-throughput direct assay, PMID 40015273
- pmc1 (SPAPB2B4.04c), P2 type calcium transporting P-type ATPase Pmc1: target of RNA polymerase II cis-regulatory region sequence-specific DNA binding, high-throughput direct assay, PMID 40015273
- imp2 (SPBC11C11.02), F-BAR domain protein Imp2: target of RNA polymerase II cis-regulatory region sequence-specific DNA binding, high-throughput direct assay, PMID 40015273
- cbh2 (SPBC14F5.12c), CENP-B protein 2: target of RNA polymerase II cis-regulatory region sequence-specific DNA binding, high-throughput direct assay, PMID 40015273
- pho8 (SPBC14F5.13c), alkaline phosphatase: target of RNA polymerase II cis-regulatory region sequence-specific DNA binding, high-throughput direct assay, PMID 40015273
- pho841 (SPBC1683.01), inorganic phosphate transporter Pho841: target of RNA polymerase II cis-regulatory region sequence-specific DNA binding, high-throughput direct assay, PMID 40015273
- SPOM_SPBC1683.02 (SPBC1683.02), adenine/adenosine deaminase family protein: target of RNA polymerase II cis-regulatory region sequence-specific DNA binding, high-throughput direct assay, PMID 40015273
- frp1 (SPBC1683.09c), Fe(3+)-chelate reductase Frp1: target of RNA polymerase II cis-regulatory region sequence-specific DNA binding, high-throughput direct assay, PMID 40015273
- fhn1 (SPBC1685.13), eisosome assembly protein Fhn1: target of RNA polymerase II cis-regulatory region sequence-specific DNA binding, high-throughput direct assay, PMID 40015273
- tam11 (SPBC17D1.17), protein tam11: target of RNA polymerase II cis-regulatory region sequence-specific DNA binding, high-throughput direct assay, PMID 40015273
- SPOM_SPBC19C7.04C (SPBC19C7.04c), uncharacterized protein: target of RNA polymerase II cis-regulatory region sequence-specific DNA binding, high-throughput direct assay, PMID 40015273
- atf1 (SPBC29B5.01), Atf-CREB family transcription factor Atf1: target of RNA polymerase II cis-regulatory region sequence-specific DNA binding, high-throughput direct assay, PMID 40015273
- SPOM_SPBC31A8.02 (SPBC31A8.02), pseudo: target of RNA polymerase II cis-regulatory region sequence-specific DNA binding, high-throughput direct assay, PMID 40015273
- tdh1 (SPBC32F12.11), glyceraldehyde-3-phosphate dehydrogenase Tdh1: target of RNA polymerase II cis-regulatory region sequence-specific DNA binding, high-throughput direct assay, PMID 40015273
- nep2 (SPBC32H8.02c), NEDD8 protease Nep2: target of RNA polymerase II cis-regulatory region sequence-specific DNA binding, high-throughput direct assay, PMID 40015273
- git5 (SPBC32H8.07), G protein beta subunit Git5: target of RNA polymerase II cis-regulatory region sequence-specific DNA binding, high-throughput direct assay, PMID 40015273
- SPOM_SPBC32H8.15 (SPBC32H8.15), uncharacterized protein: target of RNA polymerase II cis-regulatory region sequence-specific DNA binding, high-throughput direct assay, PMID 40015273
- cdc10 (SPBC336.12c), DNA-binding transcription factor, MBF transcription factor complex subunit Cdc10: target of RNA polymerase II cis-regulatory region sequence-specific DNA binding, high-throughput direct assay, PMID 40015273
- SPOM_SPBC36.02C (SPBC36.02c), spermidine family transporter: target of RNA polymerase II cis-regulatory region sequence-specific DNA binding, high-throughput direct assay, PMID 40015273
- but2 (SPBC3D6.02), But2 family protein But2: target of RNA polymerase II cis-regulatory region sequence-specific DNA binding, high-throughput direct assay, PMID 40015273
- hsp16 (SPBC3E7.02c), heat shock protein Hsp16: target of RNA polymerase II cis-regulatory region sequence-specific DNA binding, high-throughput direct assay, PMID 40015273
- mug147 (SPBC56F2.06), protein mug147: target of RNA polymerase II cis-regulatory region sequence-specific DNA binding, high-throughput direct assay, PMID 40015273
- SPOM_SPBPB21E7.08 (SPBPB21E7.08), pseudo: target of RNA polymerase II cis-regulatory region sequence-specific DNA binding, high-throughput direct assay, PMID 40015273
- dps1 (SPBPJ4664.01), decaprenyl diphosphate synthase subunit Dps1: target of RNA polymerase II cis-regulatory region sequence-specific DNA binding, high-throughput direct assay, PMID 40015273
- SPOM_SPBTRNAGLU.08 (SPBTRNAGLU.08), tRNA-Glu: target of RNA polymerase II cis-regulatory region sequence-specific DNA binding, high-throughput direct assay, PMID 40015273
- msy1 (SPCC1183.11), MS ion channel protein 1: target of RNA polymerase II cis-regulatory region sequence-specific DNA binding, high-throughput direct assay, PMID 40015273
- SPOM_SPCC1235.01 (SPCC1235.01), uncharacterized protein: target of RNA polymerase II cis-regulatory region sequence-specific DNA binding, high-throughput direct assay, PMID 40015273
- fyu1 (SPCC1322.04), UTP-glucose-1-phosphate uridylyltransferase: target of RNA polymerase II cis-regulatory region sequence-specific DNA binding, high-throughput direct assay, PMID 40015273
- mug150 (SPCC1322.07c), protein mug150: target of RNA polymerase II cis-regulatory region sequence-specific DNA binding, high-throughput direct assay, PMID 40015273
- srk1 (SPCC1322.08), MAPK-activated protein kinase Srk1: target of RNA polymerase II cis-regulatory region sequence-specific DNA binding, high-throughput direct assay, PMID 40015273
- sap1 (SPCC1672.02c), switch-activating protein Sap1: target of RNA polymerase II cis-regulatory region sequence-specific DNA binding, high-throughput direct assay, PMID 40015273
- ssa2 (SPCC1739.13), heat shock protein Ssa2: target of RNA polymerase II cis-regulatory region sequence-specific DNA binding, high-throughput direct assay, PMID 40015273
- bfr1 (SPCC18B5.01c), plasma membrane brefeldin A efflux transporter Bfr1: target of RNA polymerase II cis-regulatory region sequence-specific DNA binding, high-throughput direct assay, PMID 40015273
- tho3 (SPCC18B5.10c), THO complex subunit Tho3: target of RNA polymerase II cis-regulatory region sequence-specific DNA binding, high-throughput direct assay, PMID 40015273
- cds1 (SPCC18B5.11c), replication checkpoint kinase cds1: target of RNA polymerase II cis-regulatory region sequence-specific DNA binding, high-throughput direct assay, PMID 40015273
- osh6 (SPCC23B6.01c), oxysterol binding protein: target of RNA polymerase II cis-regulatory region sequence-specific DNA binding, high-throughput direct assay, PMID 40015273
- pmp20 (SPCC330.06c), thioredoxin-related chaperone Pmp20: target of RNA polymerase II cis-regulatory region sequence-specific DNA binding, high-throughput direct assay, PMID 40015273
- new25 (SPCC330.21), protein new25: target of RNA polymerase II cis-regulatory region sequence-specific DNA binding, high-throughput direct assay, PMID 40015273
- SPOM_SPCC417.15 (SPCC417.15), uncharacterized protein: target of RNA polymerase II cis-regulatory region sequence-specific DNA binding, high-throughput direct assay, PMID 40015273
- SPOM_SPCC417.16 (SPCC417.16), NADH:ubiquinone reductase complex subunit: target of RNA polymerase II cis-regulatory region sequence-specific DNA binding, high-throughput direct assay, PMID 40015273
- svf1 (SPCC584.11c), ER to Golgi ceramide transport protein, lipocalin superfamily Svf1: target of RNA polymerase II cis-regulatory region sequence-specific DNA binding, high-throughput direct assay, PMID 40015273
- aah1 (SPCC757.12), GPI-anchored glycosyl hydrolase family 13 protein: target of RNA polymerase II cis-regulatory region sequence-specific DNA binding, high-throughput direct assay, PMID 40015273
- psy1 (SPCC825.03c), plasma membrane SNARE Psy1: target of RNA polymerase II cis-regulatory region sequence-specific DNA binding, high-throughput direct assay, PMID 40015273
- smp4 (SPCPB16A4.07), protein Smp4: target of RNA polymerase II cis-regulatory region sequence-specific DNA binding, high-throughput direct assay, PMID 40015273
- SPOM_SPNCRNA.100 (SPNCRNA.100), ncRNA: target of RNA polymerase II cis-regulatory region sequence-specific DNA binding, high-throughput direct assay, PMID 40015273
- SPOM_SPNCRNA.1024 (SPNCRNA.1024), ncRNA: target of RNA polymerase II cis-regulatory region sequence-specific DNA binding, high-throughput direct assay, PMID 40015273
- SPOM_SPNCRNA.1048 (SPNCRNA.1048), ncRNA: target of RNA polymerase II cis-regulatory region sequence-specific DNA binding, high-throughput direct assay, PMID 40015273
- SPOM_SPNCRNA.1054 (SPNCRNA.1054), ncRNA: target of RNA polymerase II cis-regulatory region sequence-specific DNA binding, high-throughput direct assay, PMID 40015273
- SPOM_SPNCRNA.1057 (SPNCRNA.1057), ncRNA: target of RNA polymerase II cis-regulatory region sequence-specific DNA binding, high-throughput direct assay, PMID 40015273
- SPOM_SPNCRNA.1058 (SPNCRNA.1058), ncRNA: target of RNA polymerase II cis-regulatory region sequence-specific DNA binding, high-throughput direct assay, PMID 40015273
- SPOM_SPNCRNA.1111 (SPNCRNA.1111), ncRNA: target of RNA polymerase II cis-regulatory region sequence-specific DNA binding, high-throughput direct assay, PMID 40015273
- SPOM_SPNCRNA.1116 (SPNCRNA.1116), ncRNA: target of RNA polymerase II cis-regulatory region sequence-specific DNA binding, high-throughput direct assay, PMID 40015273
- SPOM_SPNCRNA.1146 (SPNCRNA.1146), ncRNA: target of RNA polymerase II cis-regulatory region sequence-specific DNA binding, high-throughput direct assay, PMID 40015273
- SPOM_SPNCRNA.1155 (SPNCRNA.1155), ncRNA: target of RNA polymerase II cis-regulatory region sequence-specific DNA binding, high-throughput direct assay, PMID 40015273
- SPOM_SPNCRNA.1165 (SPNCRNA.1165), ncRNA: target of RNA polymerase II cis-regulatory region sequence-specific DNA binding, high-throughput direct assay, PMID 40015273
- SPOM_SPNCRNA.1218 (SPNCRNA.1218), ncRNA: target of RNA polymerase II cis-regulatory region sequence-specific DNA binding, high-throughput direct assay, PMID 40015273
- SPOM_SPNCRNA.122 (SPNCRNA.122), ncRNA: target of RNA polymerase II cis-regulatory region sequence-specific DNA binding, high-throughput direct assay, PMID 40015273
- SPOM_SPNCRNA.1305 (SPNCRNA.1305), ncRNA: target of RNA polymerase II cis-regulatory region sequence-specific DNA binding, high-throughput direct assay, PMID 40015273
- SPOM_SPNCRNA.1389 (SPNCRNA.1389), ncRNA: target of RNA polymerase II cis-regulatory region sequence-specific DNA binding, high-throughput direct assay, PMID 40015273
- SPOM_SPNCRNA.1390 (SPNCRNA.1390), ncRNA: target of RNA polymerase II cis-regulatory region sequence-specific DNA binding, high-throughput direct assay, PMID 40015273
- prl14 (SPNCRNA.14), ncRNA: target of RNA polymerase II cis-regulatory region sequence-specific DNA binding, high-throughput direct assay, PMID 40015273
- SPOM_SPNCRNA.1425 (SPNCRNA.1425), ncRNA: target of RNA polymerase II cis-regulatory region sequence-specific DNA binding, high-throughput direct assay, PMID 40015273
- SPOM_SPNCRNA.1435 (SPNCRNA.1435), ncRNA: target of RNA polymerase II cis-regulatory region sequence-specific DNA binding, high-throughput direct assay, PMID 40015273
- SPOM_SPNCRNA.1441 (SPNCRNA.1441), ncRNA: target of RNA polymerase II cis-regulatory region sequence-specific DNA binding, high-throughput direct assay, PMID 40015273
- SPOM_SPNCRNA.1460 (SPNCRNA.1460), ncRNA: target of RNA polymerase II cis-regulatory region sequence-specific DNA binding, high-throughput direct assay, PMID 40015273
- SPOM_SPNCRNA.1540 (SPNCRNA.1540), ncRNA: target of RNA polymerase II cis-regulatory region sequence-specific DNA binding, high-throughput direct assay, PMID 40015273
- SPOM_SPNCRNA.1542 (SPNCRNA.1542), ncRNA: target of RNA polymerase II cis-regulatory region sequence-specific DNA binding, high-throughput direct assay, PMID 40015273
- SPOM_SPNCRNA.1547 (SPNCRNA.1547), ncRNA: target of RNA polymerase II cis-regulatory region sequence-specific DNA binding, high-throughput direct assay, PMID 40015273
- SPOM_SPNCRNA.1548 (SPNCRNA.1548), ncRNA: target of RNA polymerase II cis-regulatory region sequence-specific DNA binding, high-throughput direct assay, PMID 40015273
- SPOM_SPNCRNA.1553 (SPNCRNA.1553), ncRNA: target of RNA polymerase II cis-regulatory region sequence-specific DNA binding, high-throughput direct assay, PMID 40015273
- SPOM_SPNCRNA.1554 (SPNCRNA.1554), ncRNA: target of RNA polymerase II cis-regulatory region sequence-specific DNA binding, high-throughput direct assay, PMID 40015273
- SPOM_SPNCRNA.1645 (SPNCRNA.1645), ncRNA: target of RNA polymerase II cis-regulatory region sequence-specific DNA binding, high-throughput direct assay, PMID 40015273
- SPOM_SPNCRNA.200 (SPNCRNA.200), ncRNA: target of RNA polymerase II cis-regulatory region sequence-specific DNA binding, high-throughput direct assay, PMID 40015273
- SPOM_SPNCRNA.213 (SPNCRNA.213), ncRNA: target of RNA polymerase II cis-regulatory region sequence-specific DNA binding, high-throughput direct assay, PMID 40015273
- prl26 (SPNCRNA.26), ncRNA: target of RNA polymerase II cis-regulatory region sequence-specific DNA binding, high-throughput direct assay, PMID 40015273
- SPOM_SPNCRNA.260 (SPNCRNA.260), ncRNA: target of RNA polymerase II cis-regulatory region sequence-specific DNA binding, high-throughput direct assay, PMID 40015273
- prl32 (SPNCRNA.32), ncRNA: target of RNA polymerase II cis-regulatory region sequence-specific DNA binding, high-throughput direct assay, PMID 40015273
- SPOM_SPNCRNA.466 (SPNCRNA.466), ncRNA: target of RNA polymerase II cis-regulatory region sequence-specific DNA binding, high-throughput direct assay, PMID 40015273
- SPOM_SPNCRNA.472 (SPNCRNA.472), ncRNA: target of RNA polymerase II cis-regulatory region sequence-specific DNA binding, high-throughput direct assay, PMID 40015273
- prl51 (SPNCRNA.51), ncRNA: target of RNA polymerase II cis-regulatory region sequence-specific DNA binding, high-throughput direct assay, PMID 40015273
- SPOM_SPNCRNA.529 (SPNCRNA.529), ncRNA: target of RNA polymerase II cis-regulatory region sequence-specific DNA binding, high-throughput direct assay, PMID 40015273
- prl53 (SPNCRNA.53), ncRNA: target of RNA polymerase II cis-regulatory region sequence-specific DNA binding, high-throughput direct assay, PMID 40015273
- SPOM_SPNCRNA.540 (SPNCRNA.540), ncRNA: target of RNA polymerase II cis-regulatory region sequence-specific DNA binding, high-throughput direct assay, PMID 40015273
- SPNCRNA.5824: target of RNA polymerase II cis-regulatory region sequence-specific DNA binding, high-throughput direct assay, PMID 40015273
- SPOM_SPNCRNA.679 (SPNCRNA.679), ncRNA: target of RNA polymerase II cis-regulatory region sequence-specific DNA binding, high-throughput direct assay, PMID 40015273
- SPOM_SPNCRNA.811 (SPNCRNA.811), ncRNA: target of RNA polymerase II cis-regulatory region sequence-specific DNA binding, high-throughput direct assay, PMID 40015273
- SPOM_SPNCRNA.872 (SPNCRNA.872), ncRNA: target of RNA polymerase II cis-regulatory region sequence-specific DNA binding, high-throughput direct assay, PMID 40015273
- SPOM_SPNCRNA.873 (SPNCRNA.873), ncRNA: target of RNA polymerase II cis-regulatory region sequence-specific DNA binding, high-throughput direct assay, PMID 40015273
- SPOM_SPNCRNA.904 (SPNCRNA.904), ncRNA: target of RNA polymerase II cis-regulatory region sequence-specific DNA binding, high-throughput direct assay, PMID 40015273
- SPOM_SPNCRNA.92 (SPNCRNA.92), ncRNA: target of RNA polymerase II cis-regulatory region sequence-specific DNA binding, high-throughput direct assay, PMID 40015273
- SPOM_SPNCRNA.93 (SPNCRNA.93), ncRNA: target of RNA polymerase II cis-regulatory region sequence-specific DNA binding, high-throughput direct assay, PMID 40015273
- SPOM_SPNCRNA.954 (SPNCRNA.954), ncRNA: target of RNA polymerase II cis-regulatory region sequence-specific DNA binding, high-throughput direct assay, PMID 40015273
- SPOM_SPNCRNA.988 (SPNCRNA.988), ncRNA: target of RNA polymerase II cis-regulatory region sequence-specific DNA binding, high-throughput direct assay, PMID 40015273
- SPOM_SPNCRNA.989 (SPNCRNA.989), ncRNA: target of RNA polymerase II cis-regulatory region sequence-specific DNA binding, high-throughput direct assay, PMID 40015273
- SPOM_SPNCRNA.990 (SPNCRNA.990), ncRNA: target of RNA polymerase II cis-regulatory region sequence-specific DNA binding, high-throughput direct assay, PMID 40015273
- SPOM_SPNCRNA.995 (SPNCRNA.995), ncRNA: target of RNA polymerase II cis-regulatory region sequence-specific DNA binding, high-throughput direct assay, PMID 40015273
- SPOM_SPNCRNA.996 (SPNCRNA.996), ncRNA: target of RNA polymerase II cis-regulatory region sequence-specific DNA binding, high-throughput direct assay, PMID 40015273
